# Trichomycin B
KEGG compound C13451

## Properties
* Formula: C58H84N2O18
* Exact mass: 1096.5719
* Mol weight: 1097.2902

## Cross-references
* CAS: 12699-00-2
* PubChem: 853865
* ChEBI: 35024
* NIKKAJI: J147.074D
